Reaction: GDP (MNXM1103285) + Type IB glycolipid (MNXM163600) = GDP-L-fucose (MNXM1106004) + (Gal)3(Glc)1(GlcNAc)1(Cer)1 (MNXM727518)
Not balanced or not checked.

The same reaction in each source database:
- ModelSEED: GDP-L-fucose + (Gal)3(Glc)1(GlcNAc)1(Cer)1 = GDP + Type IB glycolipid

Names: R_Galactoside_alpha_1_2_L_fucosyltransferase; Galactoside alpha-1,2-L-fucosyltransferase; R_R06170_c

Source identifiers: ModelSEED rxn31497
MetaNetX MNXR179840
